Relations of Homo sapiens cob(I)alamin in Recon X, through Pathway Commons
Pathway Commons derived these pairs by rule from the database's reactions. Any PMIDs belong to those reactions, and may not test the pair.

cob(I)alamin is produced from cobamamide [PMID 6313022, 12438653, 14633777]; triphosphate(5-) [PMID 6313022, 12438653, 14633777].
cob(I)alamin is used to produce cobamamide [PMID 6313022, 12438653, 14633777]; triphosphate(5-) [PMID 6313022, 12438653, 14633777].